Organism: Mus musculus
Source: TRRUST v2
Content: regulatory links found by sentence-based text mining and checked by hand

Activated targets (1):
- Ncam1 (neural cell adhesion molecule 1): PMID 8393570

Transcription factor: Hoxc6 (homeobox C6)
